cob(II)yrinate a,c-diamide biosynthesis I (early cobalt insertion) (MetaCyc pathway; reactions matched in BKMS-react)

1. S-adenosyl-L-methionine + uroporphyrinogen III = S-adenosyl-L-homocysteine + precorrin-1
   enzyme: uroporphyrinogen-III C-methyltransferase (EC 2.1.1.107) [Saccharomyces cerevisiae S288C MET1; Escherichia coli K-12 cysG; Arabidopsis thaliana UPM1; Bacillus subtilis subsp. subtilis str. 168 nasF, sumT]; no enzyme assigned
   note: first step of two-step reaction (R03194, R07237+R07238), subsequently R07238; natural substrates
   ids: KEGG R07237; MetaCyc UROPORIIIMETHYLTRANSA-RXN; BRENDA BR43866
2. S-adenosyl-L-methionine + cobalt-factor II = S-adenosyl-L-homocysteine + cobalt-factor III
   enzyme: cobalt-factor II C20-methyltransferase (EC 2.1.1.151)
   note: natural substrates, protein
   ids: KEGG R05808; MetaCyc 2.1.1.151-RXN; BRENDA BR47994
3. cobalt-precorrin-5B + S-adenosyl-L-methionine = cobalt-precorrin-6A + S-adenosyl-L-homocysteine
   enzyme: cobalt-precorrin-5B (C1)-methyltransferase (EC 2.1.1.195)
   note: natural substrates
   ids: KEGG R07773; MetaCyc RXN-8764; BRENDA BR49385
4. cobalt-precorrin-6B + S-adenosyl-L-methionine + H+ = cobalt-precorrin-7 + S-adenosyl-L-homocysteine + CO2
   enzyme: cobalt-precorrin-6B (C15)-methyltransferase [decarboxylating] (EC 2.1.1.196)
   note: The enzyme from Pseudomonas denitrificans has S-adenosyl-L- methionine-dependent methyltransferase and decarboxylase activities.; natural substrates
   ids: KEGG R07774; MetaCyc RXN-8766; BRENDA BR49386
5. S-adenosyl-L-methionine + precorrin-1 = S-adenosyl-L-homocysteine + precorrin-2
   enzyme: no enzyme assigned; uroporphyrinogen-III C-methyltransferase (EC 2.1.1.107) [Saccharomyces cerevisiae S288C MET1; Escherichia coli K-12 cysG; Arabidopsis thaliana UPM1; Bacillus subtilis subsp. subtilis str. 168 nasF, sumT]
   note: second step of two-step reaction (R03194, R07237+R07238), following after R07237; This enzyme catalyzes two sequential methylation reactions, the first forming precorrin-1 and the second leading to the formation of precorrin-2.  It is the first of three steps leading to the formation of siroheme from uroporphyrinogen III.  The second step involves an NAD(+)-dependent dehydrogenation to form sirohydrochlorin from precorrin-2 (EC 1.3.1.76) and the third step involves the chelation of Fe(2+) to sirohydrochlorin to form siroheme (EC 4.99.1.4).  In Saccharomyces cerevisiae, the last two steps are carried out by a single bifunctional enzyme, Met8p.  In some bacteria, steps 1-3 are catalyzed by a single multifunctional protein called CysG, whereas in Bacillus megaterium, three separate enzymes carry out each of the steps, with SirA being responsible for the above reaction.  Also involved in the biosynthesis of cobalamin.; natural substrates
   ids: KEGG R07238; MetaCyc RXN-8675; BRENDA BR49530
6. Cobalt-precorrin 4 + S-Adenosyl-L-methionine <=> Cobalt-precorrin 5A + S-Adenosyl-L-homocysteine
   enzyme: cobalt-precorrin-4 methyltransferase (EC 2.1.1.271)
   note: natural substrates
   ids: KEGG R05810; MetaCyc RXN-8762; BRENDA BR50534
7. cobalt-precorrin-7 + S-adenosyl-L-methionine = cobalt-precorrin-8 + S-adenosyl-L-homocysteine
   enzyme: cobalt-precorrin-7 (C5)-methyltransferase (EC 2.1.1.289)
   note: natural substrates
   ids: KEGG R07775; MetaCyc RXN-8767; BRENDA BR50788
8. S-adenosyl-L-methionine + cobalt-precorrin-3B = S-adenosyl-L-homocysteine + cobalt-precorrin-4
   enzyme: no enzyme assigned; precorrin-3B C17-methyltransferase (EC 2.1.1.131)
   note: multi-step reaction; natural substrates, multi-step reaction
   ids: KEGG R05809; MetaCyc RXN-8761; BRENDA BS375288
9. cobalt-sirohydrochlorin + 2 H+ = sirohydrochlorin + Co2+
   enzyme: sirohydrochlorin cobaltochelatase (EC 4.99.1.3); sirohydrochlorin ferrochelatase (EC 4.99.1.4) [Saccharomyces cerevisiae S288C MET8; Escherichia coli K-12 cysG; Arabidopsis thaliana SIRB; Bacillus subtilis subsp. subtilis str. 168 sirB]
   note: natural substrates
   ids: KEGG R05807; MetaCyc 4.99.1.3-RXN; BRENDA BR48008
10. cobalt-precorrin-6B + NAD+ = cobalt-precorrin-6A + NADH + H+
   enzyme: cobalt-precorrin-6A reductase (EC 1.3.1.106)
   note: natural substrates
   ids: KEGG R05812; MetaCyc RXN-8765; BRENDA BR50935
11. cobalt-precorrin-5A + H2O = cobalt-precorrin-5B + acetaldehyde + 2 H+
   enzyme: cobalt-precorrin 5A hydrolase (EC 3.7.1.12)
   note: natural substrates
   ids: KEGG R07772; MetaCyc RXN-8763; BRENDA BR49393
12. 2 ATP + cobyrinate + 2 L-glutamine + 2 H2O = 2 ADP + 2 phosphate + cobyrinate a,c-diamide + 2 L-glutamate
   enzyme: cobyrinate a,c-diamide synthase (EC 6.3.5.11); hydrogenobyrinic acid a,c-diamide synthase (glutamine-hydrolysing) (EC 6.3.5.9); no enzyme assigned
   note: two-step reaction (see R09598+R09599); natural substrates
   ids: KEGG R05815; MetaCyc RXN-8769; SABIO-RK 6681; BRENDA BR49510
13. cobalt-factor III + reduced two electron carrier = cobalt-precorrin-3 + oxidized electron carrier
   enzyme: no enzyme assigned
   note: natural substrates, generic, protein
   ids: MetaCyc RXN-14315
14. precorrin-2 + NAD+ = sirohydrochlorin + NADH + H+
   enzyme: precorrin-2 dehydrogenase (EC 1.3.1.76) [Saccharomyces cerevisiae S288C MET8; Escherichia coli K-12 cysG; Bacillus subtilis subsp. subtilis str. 168 sirC]
   note: multifunctional enzyme: siroheme synthase: precorrin-2 dehydrogenase (R03194+R03947+R02864)   following after R03194, subsequently R02864; natural substrates
   ids: KEGG R03947; MetaCyc DIMETHUROPORDEHYDROG-RXN; BRENDA BR47985
15. cobalt-precorrin-8 = cobyrinate
   enzyme: cobalt-precorrin-8 methylmutase (EC 5.4.99.60)
   note: natural substrates
   ids: KEGG R05814; MetaCyc RXN-8768; BRENDA BR51009
Gene names in square brackets are Swiss-Prot proteins with that EC number.